Pathway: LPS O-antigen biosynthesis
Organism: Shigella dysenteriae

Class: Bacterial outer membrane biogenesis

Member: Putative O-antigen transporter, gene rfbX, UniProt Q03583
  Location: Cell inner membrane; Multi-pass membrane protein
  Function: May be involved in the translocation process of the nascent O-polysaccharide molecules and/or its ligation to lipid A core units.
Member: O-antigen polymerase, gene wzy, UniProt Q03584, EC 2.4.99.27
  n lipid-linked O-antigen repeat units = a lipid-linked O antigen + (n-1) polyisoprenyl diphosphate.
  Location: Cell inner membrane; Multi-pass membrane protein
  Function: Polymerase involved in the biosynthesis of the lipopolysaccharide (LPS) (By similarity). Catalyzes the polymerization of the O-antigen repeat units on the periplasmic face of the inner membrane, leading to the formation of the lipid-linked O-antigen molecule (By similarity).
  Evidence for the pathway: by similarity
